Pathway figure: Strategy and synthetic network for the FeS cluster conversions in this work
Paper: Stepwise and reversible assembly of [2Fe–2S] rhombs to [8Fe–8S] clusters and their topological interconversions. Liam Grunwald, et al. Nat Chem. 2025 Aug 20;17(10). PMC12491067, F3

Caption: a, Mechanism for oxidatively triggered covalency-driven (reductive) site differentiation of [Fe4S4(RS)4]n− clusters by an arbitrary ligand, L, via homolytic bond cleavage. More specifically, L refers to a (μ1-bound) neutral or anionic dative ligand, which is less covalent than a thiolate and may be weakly π acidic. The overall cluster negative charge (n) increases by 1 if L is anionic and remains the same if L is neutral. By contrast, the core reduction level, (4 − n), decreases by 1, with each ligand substitution. b, Electronic origin of redox-neutral ligand loss from a reduced Fe4S4 complex via heterolytic bond cleavage. Here the overall negative cluster charge (n) decreases by 1 if L is anionic, and remains the same if L is neutral. Both behaviours (those shown in a and b, respectively) are ascribed to specific [Fe4S4](4−n)+ oxidation states based on our study of the corresponding Fe–Lt (where Lt is a terminal ligand) bond covalencies (α2)54. c, Synthetic pathway from a [Fe2S2]2+ complex via canonical and site-differentiated [Fe4S4](4−n)+ (n = 1, 2, 3) complexes to edge-bridged and ligand-bridged [Fe8S8]2+/[Fe8S8]6+ double cubanes, as well as an interlocked [Fe8S8]4+ cluster, topologically paralleling the proposed K cluster’s architecture. Equivalents (eq.) of reagents are given with respect to the educt cluster. In cases, where reductive elimination of disulfide occurs, this is indicated and the reaction was balanced accordingly. In all clusters, R denotes the 2,6-dimesitylphenyl residue. Below each structure, the corresponding sum formula and the overall core oxidation state/substitution pattern/cluster topology are indicated. Refer to the Supplementary Information for the exact synthetic conditions of each step
